A KEGG ortholog group

Diseases:
Osteogenesis imperfecta (H00506)

Functional classification:
KEGG Orthology (KO) > Brite Hierarchies > Protein families: genetic information processing > Chaperones and folding catalysts
Chaperones and folding catalysts > Other chaperones and cochaperones > Others

Name of this ortholog: secreted protein acidic and rich in cysteine
KEGG ortholog K24262
Symbol: SPARC

Genes in model organisms:
Homo sapiens (human): SPARC
Mus musculus (house mouse): Sparc
Drosophila melanogaster (fruit fly): SPARC
Caenorhabditis elegans (nematode): ost-1
Rattus norvegicus (rat): Sparc
Danio rerio (zebrafish): sparc

References:
Swaroop A et al. Molecular analysis of the cDNA for human SPARC/osteonectin/BM-40: sequence, expression, and localization of the gene to chromosome 5q31-q33. Genomics 2:37-47 (1988) PMID:2838412
